Putative flavin reductase rutF (rutF, b1007, UniProt P75893); also called Pyrimidine utilization protein F

Organism: Escherichia coli K-12 MG1655
EC: 1.5.1.42
General function: Involved in FMN binding
Specific function: Makes part of the rut operon, which is required for the utilization of pyrimidines as sole nitrogen source

Metabolites
Flavin Mononucleotide; FMNH; FMNH(2); Hydrogen ion; NAD; NADH; Oxygen; Uracil; Ureidoacrylate peracid

Gene Ontology
Function: binding; FMN binding; nucleotide binding

References
PMID 9278503, PMID 16738553, PMID 16540542, PMID 8905232